SynGO synapse annotation of Cyld
GO-CAM causal activity model. Organism: Rattus norvegicus.
Rationale: Traf6 is the E3 ubiquitin ligase that mediates constitutive K63 ubiquitination of PSD-95 (DLG4) (SynGO annotation #4898). Together with its deubiquitinase counterpart CYLD it controls PSD-95's clustering efficacy in spines and in turn controls cell surface availability of NMDA receptors in the postsynaptic membrane. "CYLD mediates NMDA-induced rapid PSD-95 declustering from spines" by deubiquitination of K63 (Fig. 8) upon CYLD knock down via shRNA (Panel E,F). "... K63-polyUb plays an essential role in synaptic maintenance and orderly organization of PSD-95 and LTD. PSD-95 is constitutively conjugated by K63-polyUb chains (by Ubc13/Uev1A-TRAF6), which maintains and compartmentalizes the protein (perhaps combined with other posttranslational modifications) to specific subdomains within the PSD. Synaptic activity opens NMDARs, allowing Ca2+ influx, and recruits/activates CYLD ..., which subsequently removes K63-polyUb from PSD-95." (Fig. 9) Silencing CYLD in hippocampal neurons abolishes NMDA-induced chemical long-term depression (Fig. 9).. Experimental description: "CYLD is required for cLTD. (A) NMDA (50 μM, 9 min)-triggered sGluA1 internalization in cultured rat hippocampal neurons infected with indicated plasmids." Figure legend Fig. 9.

Annotated activities:
1. activity of Cyld [RNAi, cell-based assay, confocal microscopy, patch-clamp recording: PMID 28973854]
   part of: regulation of neurotransmitter receptor localization to postsynaptic specialization membrane (occurs in glutamatergic synapse (part of hippocampal formation)) [PMID 28973854]

Gene products: Cyld